Reaction: Glycine + 4-Hydroxyphenylacetyl-CoA <-> Coenzyme A + 4-Hydroxyphenylacetylglycine (SABIO-RK)